MNXR180402: NADPH--ferrihemoprotein Reductase

Reaction: H(+) (MNXM1) + NADP(+) (MNXM5) + 2 Cytochrome c2 (MNXM731962) = 2 Cytochrome c3 (MNXM731953) + NADPH (MNXM738702)
Mass and charge balanced.
Compounds:
- H(+) (MNXM1; mnx:PROTON), H, charge 1, SMILES [H+]
- NADP(+) (MNXM5; chebi:58349), C21H25N7O17P3, charge -3, SMILES NC(=O)C1=CC=C[N+]([C@@H]2O[C@H](COP(=O)([O-])OP(=O)([O-])OC[C@H]3O[C@@H](N4C=NC5=C4N=CN=C5N)[C@H](OP(=O)([O-])[O-])[C@@H]3O)[C@@H](O)[C@H]2O)=C1
- Cytochrome c2 (MNXM731962; seedM:cpd00110), C42H42FeN8O8S2*4, charge -2, SMILES [*]NC(=O)[C@H](CSC(C)C1=C(C)C2=N/C1=C\C1=C(C)C(CCC(=O)[O-])=C3/C=C4\N=C(/C=C5/C(C)=C(C(C)SC[C@H](NC([*])=O)C(=O)N[*])/C(=C/2)N5[Fe]N13)C(C)=C4CCC(=O)[O-])NC([*])=O
- Cytochrome c3 (MNXM731953; seedM:cpd00109), C42H42FeN8O8S2*4, charge -1, SMILES [*]NC(=O)[C@H](CSC(C)C1=C(C)C2=N/C1=C\C1=C(C)C(CCC(=O)[O-])=C3/C=C4\N=C(/C=C5/C(C)=C(C(C)SC[C@H](NC([*])=O)C(=O)N[*])/C(=C/2)N5[Fe+]N13)C(C)=C4CCC(=O)[O-])NC([*])=O
- NADPH (MNXM738702; chebi:57783), C21H26N7O17P3, charge -4, SMILES NC(=O)C1=CN([C@@H]2O[C@H](COP(=O)([O-])OP(=O)([O-])OC[C@H]3O[C@@H](N4C=NC5=C4N=CN=C5N)[C@H](OP(=O)([O-])[O-])[C@@H]3O)[C@@H](O)[C@H]2O)C=CC1
EC numbers: 1.6.2.4 (NADPH--hemoprotein reductase)

The same reaction in each source database:
- ModelSEED rxn33885 (NADPH--ferrihemoprotein Reductase; JM_Cre_152): NADPH + 2 Cytochrome c3+ = NADP + H+ + 2 Cytochrome c2+
- ModelSEED rxn33893 (NADPH--ferrihemoprotein Reductase; JM_Cre_170): NADPH + 2 Cytochrome c3+ = NADP + H+ + 2 Cytochrome c2+
